Glutathione Metabolism in Pseudomonas putida KT2440
Subsystem of iJN746, a genome-scale metabolic model of Pseudomonas putida KT2440. It holds 1 reaction and 3 genes.

1. Glutathione peridoxase (GTHPi), EC 1.11.1.9
   2 Reduced glutathione + Hydrogen peroxide ⇌ Oxidized glutathione + 2 H2O  (cytosol)
   Genes: PP_1874 or PP_1686 or PP_0777
   Rhea 16833, 16836; KEGG R00274; MetaNetX MNXR100446